Organism: Stutzerimonas stutzeri (strain A1501) (Pseudomonas stutzeri)

Member: Fructose-1,6-bisphosphatase class 1, gene fbp (PST_0324), UniProt A4VGC9, EC 3.1.3.11
  beta-D-fructose 1,6-bisphosphate + H2O = beta-D-fructose 6-phosphate + phosphate [RHEA:11064]
  Cofactors: Mg(2+)
  Location: Cytoplasm
  Evidence for the pathway: by sequence model
Member: Glucose-6-phosphate isomerase, gene pgi (PST_3299), UniProt A4VPM9, EC 5.3.1.9
  alpha-D-glucose 6-phosphate = beta-D-fructose 6-phosphate [RHEA:11816]
  Location: Cytoplasm
  Function: Catalyzes the reversible isomerization of glucose-6-phosphate to fructose-6-phosphate.
  Evidence for the pathway: by sequence model
Member: Triosephosphate isomerase, gene tpiA (PST_3316), UniProt A4VPP4, EC 5.3.1.1
  D-glyceraldehyde 3-phosphate = dihydroxyacetone phosphate [RHEA:18585]
  Location: Cytoplasm
  Function: Involved in the gluconeogenesis. Catalyzes stereospecifically the conversion of dihydroxyacetone phosphate (DHAP) to D-glyceraldehyde-3-phosphate (G3P).
  Evidence for the pathway: by sequence model

Pathway: gluconeogenesis (carbohydrate biosynthesis) in Stutzerimonas stutzeri (strain A1501) (Pseudomonas stutzeri).
